Air Pollutants (part 5 of 49)
Mus musculus, Comparative Toxicogenomics Database, MeSH D000393

- [Air Pollutants results in increased abundance of [Ozone co-treated with Soot]] which results in decreased expression of BCL11A mRNA (PMID 34911549)
- [Air Pollutants results in increased abundance of Particulate Matter] which results in increased expression of BCL11A mRNA (PMID 32579111)
- [Air Pollutants results in increased abundance of [Ozone co-treated with Soot]] which results in decreased expression of BCL11B mRNA (PMID 34911549)
- [Air Pollutants results in increased abundance of Ozone] which results in decreased expression of BCL11B mRNA (PMID 34911549)
- [Air Pollutants results in increased abundance of Particulate Matter] which affects the expression of BCL11B mRNA (PMID 32636363)
- [Air Pollutants results in increased abundance of [Ozone co-treated with Soot]] which results in decreased expression of BCL2 mRNA (PMID 34911549)
- [Air Pollutants results in increased abundance of Ozone] which results in decreased expression of BCL2 mRNA (PMID 34911549)
- [Air Pollutants results in increased abundance of Particulate Matter] which results in increased expression of BCL2A1A mRNA (PMID 36008994)
- [Air Pollutants results in increased abundance of Particulate Matter] which results in increased expression of BCL2A1B mRNA (PMID 36008994)
- [Air Pollutants results in increased abundance of Particulate Matter] which results in increased expression of BCL2A1D mRNA (PMID 36008994)
- [Air Pollutants results in increased abundance of [Ozone co-treated with Soot]] which results in decreased expression of BCL2L11 mRNA (PMID 34911549)
- [Air Pollutants results in increased abundance of [Ozone co-treated with Soot]] which results in increased expression of BCL2L12 mRNA (PMID 34911549)
- [Air Pollutants results in increased abundance of Particulate Matter] which results in increased expression of BCL2L13 mRNA (PMID 32579111)
- [Air Pollutants results in increased abundance of Ozone] which results in increased expression of BCL2L15 mRNA (PMID 27106289)
- [[Air Pollutants results in increased abundance of Particulate Matter] which co-treated with Ovalbumin] results in increased expression of BCL2L15 mRNA (PMID 32846909)
- [Air Pollutants results in increased abundance of [Ozone co-treated with Soot]] which results in increased expression of BCL3 mRNA (PMID 34911549)
- [Air Pollutants results in increased abundance of Particulate Matter] which results in increased expression of BCL3 mRNA (PMID 20932730)
- [Air Pollutants results in increased abundance of Particulate Matter] which results in decreased expression of BCL6 mRNA (PMID 36008994)
- [Air Pollutants results in increased abundance of Particulate Matter] which results in increased expression of BCL6 mRNA (PMID 32579111)
- [Air Pollutants results in increased abundance of Ozone] which results in decreased expression of BCL9 mRNA (PMID 27106289)
- [Air Pollutants results in increased abundance of Particulate Matter] which results in increased expression of BCL9 mRNA (PMID 32579111)
- [Air Pollutants results in increased abundance of Particulate Matter] which results in increased expression of BCL9L mRNA (PMID 32579111)
- [Air Pollutants results in increased abundance of Particulate Matter] which results in increased expression of BCORL1 mRNA (PMID 32579111)
- [Air Pollutants results in increased abundance of [Ozone co-treated with Soot]] which results in decreased expression of BDKRB2 mRNA (PMID 34911549)
- [Air Pollutants results in increased abundance of [Ozone co-treated with Soot]] which results in decreased expression of BDNF mRNA (PMID 34911549)
- [Air Pollutants results in increased abundance of Ozone] which results in decreased expression of BDNF mRNA (PMID 34911549)
- [Air Pollutants results in increased abundance of Particulate Matter] which results in increased expression of BDNF mRNA (PMID 34356074)
- [Air Pollutants results in increased abundance of [Ozone co-treated with Soot]] which results in decreased expression of BEND5 mRNA (PMID 34911549)
- [Air Pollutants results in increased abundance of Particulate Matter] which results in increased expression of BET1 mRNA (PMID 32579111)
- [Air Pollutants results in increased abundance of Ozone] which results in decreased expression of BEX1 mRNA (PMID 27106289)
- [Air Pollutants results in increased abundance of [Ozone co-treated with Soot]] which results in decreased expression of BEX2 mRNA (PMID 34911549)
- [Air Pollutants results in increased abundance of Ozone] which results in decreased expression of BEX2 mRNA (PMID 27106289, 34911549)
- [Air Pollutants results in increased abundance of [Ozone co-treated with Soot]] which results in increased expression of BEX3 mRNA (PMID 34911549)
- [Air Pollutants results in increased abundance of Ozone] which results in increased expression of BEX3 mRNA (PMID 34911549)
- [Air Pollutants results in increased abundance of Particulate Matter] which results in decreased expression of BGLAP protein (PMID 37792558)
- [Air Pollutants results in increased abundance of Soot] which results in increased expression of BGN mRNA (PMID 34911549)
- [Air Pollutants results in increased abundance of [Ozone co-treated with Soot]] which results in increased expression of BHLHA15 mRNA (PMID 34911549)
- [Air Pollutants results in increased abundance of Ozone] which results in increased expression of BHLHA15 mRNA (PMID 27106289, 34911549)
- [Air Pollutants results in increased abundance of [Ozone co-treated with Soot]] which results in increased expression of BHLHE40 mRNA (PMID 34911549)
- [Air Pollutants results in increased abundance of Ozone] which results in increased expression of BHLHE40 mRNA (PMID 34911549)
- [Air Pollutants results in increased abundance of Particulate Matter] which results in increased expression of BHLHE41 mRNA (PMID 32780721, 33241196)
- [Air Pollutants results in increased abundance of [Ozone co-treated with Soot]] which results in increased expression of BICD1 mRNA (PMID 34911549)
- [Air Pollutants results in increased abundance of Ozone] which results in increased expression of BICD1 mRNA (PMID 34911549)
- [Air Pollutants results in increased abundance of Particulate Matter] which results in increased expression of BIN1 mRNA (PMID 32780721)
- [Air Pollutants results in increased abundance of [Ozone co-treated with Soot]] which results in decreased expression of BIN2 mRNA (PMID 34911549)
- [Air Pollutants results in increased abundance of Particulate Matter] which results in increased expression of BIRC3 mRNA (PMID 36008994)
- [Air Pollutants results in increased abundance of [Ozone co-treated with Soot]] which results in increased expression of BIRC5 mRNA (PMID 34911549)
- [Air Pollutants results in increased abundance of Ozone] which results in increased expression of BIRC5 mRNA (PMID 27106289, 34911549)
- [Air Pollutants results in increased abundance of Particulate Matter] which results in decreased expression of BIRC5 mRNA (PMID 36008994)
- [Air Pollutants results in increased abundance of [Ozone co-treated with Soot]] which results in decreased expression of BLK mRNA (PMID 34911549)
- [Air Pollutants results in increased abundance of Ozone] which results in decreased expression of BLK mRNA (PMID 34911549)
- [Air Pollutants results in increased abundance of [Ozone co-treated with Soot]] which results in increased expression of BLM mRNA (PMID 34911549)
- [Air Pollutants results in increased abundance of Ozone] which results in increased expression of BLM mRNA (PMID 34911549)
- [Air Pollutants results in increased abundance of Particulate Matter] which results in decreased expression of BLM mRNA (PMID 36008994)
- [Air Pollutants results in increased abundance of [Ozone co-treated with Soot]] which results in increased expression of BLOC1S2 mRNA (PMID 34911549)
- [Air Pollutants results in increased abundance of [Ozone co-treated with Soot]] which results in increased expression of BLVRA mRNA (PMID 34911549)
- [Air Pollutants results in increased abundance of Ozone] which results in increased expression of BLVRA mRNA (PMID 34911549)
- [Air Pollutants results in increased abundance of Particulate Matter] which results in increased expression of BLVRA mRNA (PMID 32579111)
- [Air Pollutants results in increased abundance of [Ozone co-treated with Soot]] which results in increased expression of BLVRB mRNA (PMID 34911549)
- [Air Pollutants results in increased abundance of Ozone] which results in increased expression of BLVRB mRNA (PMID 34911549)
- [Air Pollutants results in increased abundance of Particulate Matter] which results in decreased expression of BMAL1 mRNA (PMID 32780721)
- [Air Pollutants results in increased abundance of Particulate Matter] which results in increased expression of BMAL1 mRNA (PMID 33241196)
- [Air Pollutants results in increased abundance of [Ozone co-treated with Soot]] which results in decreased expression of BMF mRNA (PMID 34911549)
- [Air Pollutants results in increased abundance of [Ozone co-treated with Soot]] which results in increased expression of BMP1 mRNA (PMID 34911549)
- [Air Pollutants results in increased abundance of Ozone] which results in increased expression of BMP1 mRNA (PMID 34911549)
- [Air Pollutants results in increased abundance of Particulate Matter] which results in increased expression of BMP1 mRNA (PMID 32579111)
- [Air Pollutants results in increased abundance of [Ozone co-treated with Soot]] which results in decreased expression of BMP3 mRNA (PMID 34911549)
- [Air Pollutants results in increased abundance of Particulate Matter] which results in increased expression of BMP4 mRNA (PMID 34327871)
- [Air Pollutants results in increased abundance of [Ozone co-treated with Soot]] which results in decreased expression of BMP6 mRNA (PMID 34911549)
- [Air Pollutants results in increased abundance of Ozone] which results in decreased expression of BMP6 mRNA (PMID 34911549)
- [Air Pollutants results in increased abundance of Particulate Matter] which results in increased expression of BMP7 mRNA (PMID 34327871)
- [Air Pollutants results in increased abundance of Particulate Matter] which results in increased expression of BMPR1B mRNA (PMID 32780721)
- [Air Pollutants results in increased abundance of [Ozone co-treated with Soot]] which results in decreased expression of BMPR2 mRNA (PMID 34911549)
- [Air Pollutants results in increased abundance of Particulate Matter] which results in increased expression of BNIP3L mRNA (PMID 32579111)
- [Air Pollutants results in increased abundance of Particulate Matter] which results in decreased expression of BNIPL mRNA (PMID 29883952)
- [Air Pollutants results in increased abundance of [Ozone co-treated with Soot]] which results in decreased expression of BOC mRNA (PMID 34911549)
- [Air Pollutants results in increased abundance of Ozone] which results in decreased expression of BOC mRNA (PMID 27106289)
- [Air Pollutants results in increased abundance of [Ozone co-treated with Soot]] which results in increased expression of BOK mRNA (PMID 34911549)
- [Air Pollutants results in increased abundance of [Ozone co-treated with Soot]] which results in increased expression of BOLA1 mRNA (PMID 34911549)
- [Air Pollutants results in increased abundance of [Ozone co-treated with Soot]] which results in increased expression of BORA mRNA (PMID 34911549)
- [Air Pollutants results in increased abundance of Ozone] which results in increased expression of BORA mRNA (PMID 34911549)
- [Air Pollutants results in increased abundance of [Ozone co-treated with Soot]] which results in decreased expression of BPGM mRNA (PMID 34911549)
- [Air Pollutants results in increased abundance of Ozone] which results in decreased expression of BPGM mRNA (PMID 34911549)
- [Air Pollutants results in increased abundance of Particulate Matter] which results in increased expression of BPGM mRNA (PMID 32579111)
- [Air Pollutants results in increased abundance of Soot] which results in increased expression of BPGM mRNA (PMID 34911549)
- [Air Pollutants results in increased abundance of [Ozone co-treated with Soot]] which results in increased expression of BPIFB1 mRNA (PMID 34911549)
- [Air Pollutants results in increased abundance of [Ozone co-treated with Soot]] which results in increased expression of BRCA1 mRNA (PMID 34911549)
- [Air Pollutants results in increased abundance of Ozone] which results in increased expression of BRCA1 mRNA (PMID 27106289, 34911549)
- [Air Pollutants results in increased abundance of Particulate Matter] which results in decreased expression of BRCA1 mRNA (PMID 36008994)
- [Air Pollutants results in increased abundance of Soot] which results in increased expression of BRCA1 mRNA (PMID 34911549)
- [Air Pollutants results in increased abundance of Particulate Matter] which results in increased expression of BRD4 mRNA (PMID 32579111)
- [Air Pollutants results in increased abundance of [Ozone co-treated with Soot]] which results in increased expression of BRD7 mRNA (PMID 34911549)
- [Air Pollutants results in increased abundance of Particulate Matter] which results in decreased expression of BRI3 mRNA (PMID 29883952)
- [Air Pollutants results in increased abundance of [Ozone co-treated with Soot]] which results in increased expression of BRI3BP mRNA (PMID 34911549)
- [Air Pollutants results in increased abundance of Particulate Matter] which results in increased expression of BRINP2 mRNA (PMID 32579111)
- [Air Pollutants results in increased abundance of [Ozone co-treated with Soot]] which results in increased expression of BRIP1 mRNA (PMID 34911549)
- [Air Pollutants results in increased abundance of Ozone] which results in increased expression of BRIP1 mRNA (PMID 34911549)
- [Air Pollutants results in increased abundance of Particulate Matter] which results in decreased expression of BRIP1 mRNA (PMID 36008994)
- [Air Pollutants results in increased abundance of Particulate Matter] which results in increased expression of BRPF3 mRNA (PMID 32579111)
- [Air Pollutants results in increased abundance of Particulate Matter] which results in increased expression of BRSK2 mRNA (PMID 32579111)
- [Air Pollutants results in increased abundance of Particulate Matter] which results in increased expression of BSN mRNA (PMID 32579111)
- [Air Pollutants results in increased abundance of Ozone] which results in increased expression of BST1 mRNA (PMID 34911549)
- [Air Pollutants results in increased abundance of Ozone] which results in decreased expression of BST2 mRNA (PMID 34911549)
- [Air Pollutants results in increased abundance of [Ozone co-treated with Soot]] which results in decreased expression of BTBD3 mRNA (PMID 34911549)
- [Air Pollutants results in increased abundance of [Ozone co-treated with Soot]] which results in decreased expression of BTBD6 mRNA (PMID 34911549)
- [Air Pollutants results in increased abundance of Soot] which results in decreased expression of BTBD6 mRNA (PMID 34911549)
- [Air Pollutants results in increased abundance of Particulate Matter] which results in increased expression of BTBD9 mRNA (PMID 32579111)
- [Air Pollutants results in increased abundance of Ozone] which results in increased expression of BTC mRNA (PMID 34911549)
- [Air Pollutants results in increased abundance of Particulate Matter] which results in decreased expression of BTC mRNA (PMID 29883952)
- [Air Pollutants results in increased abundance of [Ozone co-treated with Soot]] which results in increased expression of BTF3L4 mRNA (PMID 34911549)
- [Air Pollutants results in increased abundance of Ozone] which results in increased expression of BTF3L4 mRNA (PMID 34911549)
- [Air Pollutants results in increased abundance of Particulate Matter] which results in increased expression of BTF3L4 mRNA (PMID 32579111)
- [Air Pollutants results in increased abundance of Particulate Matter] which results in decreased expression of BTG1 mRNA (PMID 32780721)
- [Air Pollutants results in increased abundance of Ozone] which results in decreased expression of BTG2 mRNA (PMID 34911549)
- [Air Pollutants results in increased abundance of [Ozone co-treated with Soot]] which results in decreased expression of BTK mRNA (PMID 34911549)
- [Air Pollutants results in increased abundance of [Ozone co-treated with Soot]] which results in decreased expression of BTLA mRNA (PMID 34911549)
- [Air Pollutants results in increased abundance of [Ozone co-treated with Soot]] which results in increased expression of BUB1 mRNA (PMID 34911549)
- [Air Pollutants results in increased abundance of Ozone] which results in increased expression of BUB1 mRNA (PMID 27106289, 34911549)
- [Air Pollutants results in increased abundance of Particulate Matter] which results in decreased expression of BUB1 mRNA (PMID 36008994, 38705039)
- [Air Pollutants results in increased abundance of [Ozone co-treated with Soot]] which results in increased expression of BUB1B mRNA (PMID 34911549)
- [Air Pollutants results in increased abundance of Ozone] which results in increased expression of BUB1B mRNA (PMID 27106289, 34911549)
- [Air Pollutants results in increased abundance of Particulate Matter] which results in decreased expression of BUB1B mRNA (PMID 36008994)
- [Air Pollutants results in increased abundance of [Ozone co-treated with Soot]] which results in increased expression of BUD31 mRNA (PMID 34911549)
- [Air Pollutants results in increased abundance of [Ozone co-treated with Soot]] which results in increased expression of BZW2 mRNA (PMID 34911549)
- [Air Pollutants results in increased abundance of Particulate Matter] which results in increased expression of C1D mRNA (PMID 32579111)
- [Air Pollutants results in increased abundance of [Ozone co-treated with Soot]] which results in increased expression of C1QBP mRNA (PMID 34911549)
- [Air Pollutants results in increased abundance of [Ozone co-treated with Soot]] which results in decreased expression of C1QTNF2 mRNA (PMID 34911549)
- [Air Pollutants results in increased abundance of Ozone] which results in decreased expression of C1QTNF2 mRNA (PMID 34911549)
- [Air Pollutants results in increased abundance of Ozone] which results in decreased expression of C1QTNF3 mRNA (PMID 27106289)
- [Air Pollutants results in increased abundance of [Ozone co-treated with Soot]] which results in increased expression of C1QTNF6 mRNA (PMID 34911549)
- [Air Pollutants results in increased abundance of Ozone] which results in increased expression of C1QTNF6 mRNA (PMID 34911549)
- [Air Pollutants results in increased abundance of [Ozone co-treated with Soot]] which results in decreased expression of C1QTNF7 mRNA (PMID 34911549)
- [Air Pollutants results in increased abundance of [Ozone co-treated with Soot]] which results in increased expression of C1RL mRNA (PMID 34911549)
- [Air Pollutants results in increased abundance of [Ozone co-treated with Soot]] which results in decreased expression of C1S1 mRNA (PMID 34911549)
- [Air Pollutants results in increased abundance of Particulate Matter] which results in decreased expression of C1S2 mRNA (PMID 32579111)
- [Air Pollutants results in increased abundance of [Ozone co-treated with Soot]] which results in decreased expression of C2 mRNA (PMID 34911549)
- [Air Pollutants results in increased abundance of Ozone] which results in decreased expression of C2 mRNA (PMID 34911549)
- [Air Pollutants results in increased abundance of Particulate Matter] which results in increased expression of C2CD2L mRNA (PMID 32579111)
- [Air Pollutants results in increased abundance of Ozone] which results in decreased expression of C2CD4B mRNA (PMID 34911549)
- [Air Pollutants results in increased abundance of Particulate Matter] which results in increased expression of C2CD4C mRNA (PMID 32579111)
- [Air Pollutants results in increased abundance of Particulate Matter] which results in increased expression of C2CD5 mRNA (PMID 32579111)
- [Air Pollutants results in increased abundance of [Ozone co-treated with Soot]] which results in decreased expression of C3 mRNA (PMID 34911549)
- [Air Pollutants results in increased abundance of Particulate Matter] which results in decreased expression of C3 mRNA (PMID 20932730, 32780721)
- Polyphenols inhibits the reaction [[Air Pollutants results in increased abundance of Particulate Matter] which results in decreased expression of C3 mRNA] (PMID 20932730)
- [Air Pollutants results in increased abundance of Ozone] which results in increased expression of C4BP mRNA (PMID 27106289)
- [Air Pollutants results in increased abundance of Ozone] which results in decreased expression of C4BP-PS1 mRNA (PMID 27106289)
- [Air Pollutants results in increased abundance of [Ozone co-treated with Soot]] which results in decreased expression of C5AR1 mRNA (PMID 34911549)
- [Air Pollutants results in increased abundance of Soot] which results in increased expression of C5AR1 mRNA (PMID 34911549)
- [Air Pollutants results in increased abundance of [Ozone co-treated with Soot]] which results in decreased expression of C6 mRNA (PMID 34911549)
- [Air Pollutants results in increased abundance of [Ozone co-treated with Soot]] which results in decreased expression of C7 mRNA (PMID 34911549)
- [Air Pollutants results in increased abundance of Particulate Matter] which affects the expression of C87198 mRNA (PMID 29883952)
- [Air Pollutants results in increased abundance of [Ozone co-treated with Soot]] which results in increased expression of CABCOCO1 mRNA (PMID 34911549)
- [Air Pollutants results in increased abundance of Particulate Matter] which results in increased expression of CABIN1 mRNA (PMID 32579111)
- [Air Pollutants results in increased abundance of [Ozone co-treated with Soot]] which results in decreased expression of CABLES1 mRNA (PMID 34911549)
- [Air Pollutants results in increased abundance of Ozone] which results in decreased expression of CABP1 mRNA (PMID 34911549)
- [Air Pollutants results in increased abundance of [Ozone co-treated with Soot]] which results in decreased expression of CACNA1A mRNA (PMID 34911549)
- [Air Pollutants results in increased abundance of Ozone] which results in decreased expression of CACNA1B mRNA (PMID 34911549)
- [Air Pollutants results in increased abundance of Particulate Matter] which results in increased expression of CACNA1C mRNA (PMID 32579111)
- [Air Pollutants results in increased abundance of [Ozone co-treated with Soot]] which results in decreased expression of CACNA1E mRNA (PMID 34911549)
- [Air Pollutants results in increased abundance of Particulate Matter] which results in increased expression of CACNA1E mRNA (PMID 32579111)
- [Air Pollutants results in increased abundance of [Ozone co-treated with Soot]] which results in decreased expression of CACNA1G mRNA (PMID 34911549)
- [Air Pollutants results in increased abundance of Particulate Matter] which results in increased expression of CACNA1G mRNA (PMID 32579111)
- [Air Pollutants results in increased abundance of Particulate Matter] which results in increased expression of CACNA1H mRNA (PMID 32579111)
- [Air Pollutants results in increased abundance of Particulate Matter] which results in increased expression of CACNA1I mRNA (PMID 32579111)
- [Air Pollutants results in increased abundance of Particulate Matter] which results in decreased expression of CACNB1 mRNA (PMID 29883952)
- [Air Pollutants results in increased abundance of Particulate Matter] which results in increased expression of CACNB1 mRNA (PMID 32579111)
- [Air Pollutants results in increased abundance of Particulate Matter] which results in increased expression of CACNB3 mRNA (PMID 32579111)
- [Air Pollutants results in increased abundance of Particulate Matter] which results in decreased expression of CACNB4 mRNA (PMID 29883952)
- [Air Pollutants results in increased abundance of Particulate Matter] which results in increased expression of CACNG1 mRNA (PMID 32780721)
- [Air Pollutants results in increased abundance of Particulate Matter] which results in increased expression of CACNG3 mRNA (PMID 32579111)
- [Air Pollutants results in increased abundance of Particulate Matter] which results in increased expression of CACYBP mRNA (PMID 32579111)
- [Air Pollutants results in increased abundance of Particulate Matter] which results in increased expression of CAD mRNA (PMID 34356074)
- [Air Pollutants results in increased abundance of Ozone] which results in decreased expression of CADM2 mRNA (PMID 27106289)
- [Air Pollutants results in increased abundance of Ozone] which results in decreased expression of CADM3 mRNA (PMID 34911549)
- [Air Pollutants results in increased abundance of Particulate Matter] which results in increased expression of CADM3 mRNA (PMID 32579111)
- [Air Pollutants results in increased abundance of [Ozone co-treated with Soot]] which results in increased expression of CAGE1 mRNA (PMID 34911549)
- [Air Pollutants results in increased abundance of Ozone] which results in increased expression of CAGE1 mRNA (PMID 34911549)
- [Air Pollutants results in increased abundance of Ozone] which results in increased expression of CALB2 mRNA (PMID 27106289)
- [Air Pollutants results in increased abundance of [Ozone co-treated with Soot]] which results in increased expression of CALCA mRNA (PMID 34911549)
- [Air Pollutants results in increased abundance of Ozone] which results in increased expression of CALCA mRNA (PMID 34911549)
- [Air Pollutants results in increased abundance of Particulate Matter] which results in increased expression of CALCOCO1 mRNA (PMID 32579111)
- [Air Pollutants results in increased abundance of [Ozone co-treated with Soot]] which results in increased expression of CALCOCO2 mRNA (PMID 34911549)
- [Air Pollutants results in increased abundance of Particulate Matter] which results in increased expression of CALCOCO2 mRNA (PMID 29883952)
- [Air Pollutants results in increased abundance of Particulate Matter] which results in increased expression of CALCRL mRNA (PMID 36008994)
- [Air Pollutants results in increased abundance of [Ozone co-treated with Soot]] which results in decreased expression of CALHM2 mRNA (PMID 34911549)
- [Air Pollutants results in increased abundance of Ozone] which results in decreased expression of CALHM2 mRNA (PMID 34911549)
- [Air Pollutants results in increased abundance of Particulate Matter] which results in increased expression of CALM4 mRNA (PMID 32846909)
- [Air Pollutants results in increased abundance of [Ozone co-treated with Soot]] which results in decreased expression of CALML3 mRNA (PMID 34911549)
- [Air Pollutants results in increased abundance of Ozone] which results in decreased expression of CALML3 mRNA (PMID 34911549)
- [Air Pollutants results in increased abundance of Ozone] which results in decreased expression of CALML4 mRNA (PMID 34911549)
- [Air Pollutants results in increased abundance of Particulate Matter] which results in increased expression of CAMK1G mRNA (PMID 29883952)
- [Air Pollutants results in increased abundance of Particulate Matter] which results in increased expression of CAMK2A mRNA (PMID 32579111)
- [Air Pollutants results in increased abundance of Particulate Matter] which results in increased expression of CAMK2B mRNA (PMID 32780721)
- [Air Pollutants results in increased abundance of [Ozone co-treated with Soot]] which results in decreased expression of CAMK2N1 mRNA (PMID 34911549)
- [Air Pollutants results in increased abundance of Ozone] which results in decreased expression of CAMK2N1 mRNA (PMID 34911549)
- [Air Pollutants results in increased abundance of Particulate Matter] which results in increased expression of CAMSAP1 mRNA (PMID 32579111)
- [Air Pollutants results in increased abundance of Ozone] which results in increased expression of CAMSAP3 mRNA (PMID 34911549)
- [Air Pollutants results in increased abundance of Particulate Matter] which results in increased expression of CAMSAP3 mRNA (PMID 32579111)
- [Air Pollutants results in increased abundance of Particulate Matter] which results in increased expression of CAMTA2 mRNA (PMID 32579111)
- [Air Pollutants results in increased abundance of [Ozone co-treated with Soot]] which results in decreased expression of CAP2 mRNA (PMID 34911549)
- [Air Pollutants results in increased abundance of Particulate Matter] which results in increased expression of CAPN15 mRNA (PMID 32579111)
- [Air Pollutants results in increased abundance of [Ozone co-treated with Soot]] which results in decreased expression of CAPN3 mRNA (PMID 34911549)
- [Air Pollutants results in increased abundance of [Ozone co-treated with Soot]] which results in increased expression of CAPN6 mRNA (PMID 34911549)
- [Air Pollutants results in increased abundance of Ozone] which results in increased expression of CAPN6 mRNA (PMID 27106289, 34911549)
- [Air Pollutants results in increased abundance of Ozone] which results in increased expression of CAPRIN1 mRNA (PMID 34911549)
- [Air Pollutants results in increased abundance of [Ozone co-treated with Soot]] which results in increased expression of CAPS2 mRNA (PMID 34911549)
- [Air Pollutants results in increased abundance of Particulate Matter] which results in increased expression of CAPS2 mRNA (PMID 29883952)
- [Air Pollutants results in increased abundance of [Ozone co-treated with Soot]] which results in increased expression of CAPSL mRNA (PMID 34911549)
- [Air Pollutants results in increased abundance of Ozone] which results in increased expression of CAPZA1 mRNA (PMID 34911549)
- [Air Pollutants results in increased abundance of Particulate Matter] which results in increased expression of CAPZA2 mRNA (PMID 32579111)
- [Air Pollutants results in increased abundance of Ozone] which results in increased expression of CAR12 mRNA (PMID 27106289)
